GALE (UDP-galactose-4-epimerase)
Signalling relations curated in SPIKE. Organism: Homo sapiens.

Interacts with: GALE (Y2H) [PMID 16189514]; GALE (Y2H) [PMID 16189514]